Type: chemical
Organism: Homo sapiens

Targets:
[this chemical] down-regulates the activity of CRBN by chemical inhibition. PMID 20223979

Regulator: thalidomide
Identifier: CHEBI:9513